Regulated operon: yneAB-ynzC
Species: Bacillus subtilis 168
Database: DBTBS 4.1

Genes; Synonyms; Direction; Genome position; function, COG ID and conserved groups, where given
yneA; +; 1918406..1918723
yneB; +; 1918742..1919395; COG1961L; yneB-BAC
ynzC; +; 1919459..1919692; COG4224S; x1580-BAC ynzC-BAC
Operon evidence: Northern blotting (1.3 kb transcript)
Reference: Kawai Y, et al. (2003)
Comments:
Binding factor
Regulation; Location; Absolute position; Binding seq.(cis-element); Experimental evidence
ComK; Positive; ND; ND; ND
Ogura M, et al. (2002): AR RG DB
LexA; Negative; ND; 1918310..1918333; CAGTACAAACATAGGTTCGAAAAA
Kawai Y, et al. (2003): NB Au N, et al. (2005): GS AR DB
LexA; Negative; ND; 1918339..1918362; TGACAGAAACGTTTGTTCGTATAT
Kawai Y, et al. (2003): NB Au N, et al. (2005): GS AR DB
LexA; Negative; ND; 1918376..1918399; AAATGCGAACAAACATTCCTGTTG
Kawai Y, et al. (2003): NB Au N, et al. (2005): GS AR DB
ComK; Positive; ND; 1918587..1918609; TAAACAAAAATGATTTTATTGAA
Ogura M, et al. (2002): AR RG HM DB
ComK; Positive; ND; 1918618..1918640; TGATAAAAATCAACTTCAAACCT
Ogura M, et al. (2002): AR RG HM DB
Terminator sequence; Absolute position; Position from stop codon; Free energy [kcal/mol]
Downstream of
TATAAGAGGAATACGGCAATATCGTATTCCTCTTTTGCATATACTAT >>>>>>>>>>> <<<<<<<<<<<
ynzC
